Reaction: NADH + 4-Hydroxy-2,2'-bipyrrole-5-carbaldehyde + H(+) = 4-Hydroxy-2,2'-bipyrrole-5-methanol + NAD(+)
Mass and charge balanced.

The same reaction in each source database:
- KEGG: 4-Hydroxy-2,2'-bipyrrole-5-methanol + NAD+ <=> 4-Hydroxy-2,2'-bipyrrole-5-carbaldehyde + NADH + H+

Names: 4-hydroxy-2,2'-bipyrrole-5-methanal:NAD+ oxidoreductase

Source identifiers: KEGG R11669
MetaNetX MNXR163427
